superpathway of L-threonine metabolism

Source: MetaCyc pathway diagram

Processes:
1. NAD+ + thr => L-2-amino-3-oxobutanoate + NADH + H+
   catalysed by: YiaY; Tdh (needs or is activated by Zn2+, Fe2+, Mn2+, Cd2+) (inhibited by Hg2+, Ni2+, 5,5'-dithio-bis-2-nitrobenzoate, Cu2+, diacetyl, 2-mercaptoethanol, cyclohexane-1,2-dione, p-mercuribenzoate, Ag2+, Be2+, 2,3-pentane-dione, phenylglyoxal)
2. coenzyme A + L-2-amino-3-oxobutanoate <=> acetyl-CoA + gly
   catalysed by: 2-amino-3-ketobutyrate coenzyme A ligase [mitochondrion]; Kbl (needs or is activated by PLP) (inhibited by L-dithiothreitol, 4-(oxoacetyl)phenoxyacetate, aminomethylphosphonate, Cu2+, glutathione, phenylglyoxal, cys, Hg2+, cyclohexane-1,2-dione, aminomalonate, diacetyl, coenzyme A, Cd2+)
3. acetyl-CoA + NADH + H+ <=> NAD+ + acetaldehyde + coenzyme A
   catalysed by: acetaldehyde dehydrogenase; AdhE (needs or is activated by a thiol, NAD+, 3-pyridinecarboxaldehyde adenine dinucleotide, Fe2+) (inhibited by benzaldehyde, ADP-D-ribose, AMP, guaiacol); 133318 [chloroplast]; aldehyde dehydrogenase; DmpF; CmtH; TodI; MhpF; EutE; AdhE
4. gly + acetaldehyde => thr
   catalysed by: low-specificity L-threonine aldolase; LtaE
5. thr => H+ + H2O + (2Z)-2-aminobut-2-enoate
6. (2Z)-2-aminobut-2-enoate => 2-iminobutanoate
7. H+ + H2O + 2-iminobutanoate => ammonium + 2-oxobutanoate
   catalysed by: RidA
8. H+ + pyruvate + 2-oxobutanoate => (S)-2-aceto-2-hydroxybutanoate + CO2
   catalysed by: AHAS (IlvG, IlvM) (needs or is activated by FAD, thiamine diphosphate) (inhibited by val, leu); AHASI (IlvB, IlvN) (needs or is activated by Mg2+, FAD, thiamine diphosphate) (inhibited by val); acetohydroxy-acid synthase (IlvB, IlvN); AHAS (IlvB, IlvH); acetolactate synthase / acetohydroxybutanoate synthase (IlvI, IlvH) (needs or is activated by Mg2+, FAD, thiamine diphosphate) (inhibited by leu, val)
9. (S)-2-aceto-2-hydroxybutanoate + NADPH + H+ => (R)-2,3-dihydroxy-3-methylpentanoate + NADP+
   catalysed by: IlvC
10. (R)-2,3-dihydroxy-3-methylpentanoate => (S)-3-methyl-2-oxopentanoate + H2O
   catalysed by: IlvD; dihydroxy-acid dehydratase; IlvD (needs or is activated by a [4Fe-4S] iron-sulfur cluster) (inhibited by p-chloromercuribenzoate, NaF); IlvD (needs or is activated by Ni2+, Mg2+, Mn2+, an iron-sulfur cluster, Co2+, Fe2+) (inhibited by O2, Cu2+, hydrogen cyanide)
11. (S)-3-methyl-2-oxopentanoate + glu <=> 2-oxoglutarate + ile
   catalysed by: IlvE; branched-chain amino acid aminotransferase
12. 2-oxobutanoate + coenzyme A => propanoyl-CoA + formate
   catalysed by: activated pyruvate-formate lyase; activated 2-ketobutyrate formate-lyase / pyruvate formate-lyase 4
13. propanoyl-CoA + phosphate <=> propanoyl phosphate + coenzyme A
   catalysed by: Pta; PduL
14. propanoyl phosphate + ADP <=> ATP + propanoate
   catalysed by: TdcD; AckA; PduW
15. thr + ATP => L-threonine 3-O-phosphate + ADP + H+
   catalysed by: PduX
16. H+ + L-threonine 3-O-phosphate => (R)-1-amino-2-propanol O-2-phosphate + CO2
   catalysed by: CobD; CobC
17. H+ + L-2-amino-3-oxobutanoate => aminoacetone + CO2
18. O2 + aminoacetone + H2O => methylglyoxal + hydrogen peroxide + ammonium
   catalysed by: TynA

Identifier: THREOCAT-PWY
